EC 1.4.3.1: D-aspartate oxidase (BRENDA) (part 1 of 4)
Reaction: D-Aspartate + H2O + O2 = oxaloacetate + NH3 + H2O2
Class: Oxidoreductases > Acting on the CH-NH2 group of donors > With oxygen as acceptor
Synonyms: aspartic oxidase, C47A10.5 gene product, C47Ap, ChDASPO, ChDDO, D-Asp oxidase, D-aspartic oxidase, D-AspO, DAO, DASOX, DASPO, DDO, DDO-1, DDO-2, DDO-3, F18E3.7a gene product, F18Ep
BRENDA pathways: alanine metabolism
KEGG pathways: Alanine, aspartate and glutamate metabolism

Protein in Homo sapiens: studied in [Zaar 2002, Amery 1998, Setoyama 1997, Katane 2010a, Katane 2010c]; DDO (Q99489) [Katane 2015a, Katane 2015b, Sacchi 2017, Molla 2020]; ddo (C9K4X7) [Katane 2017]; DDO (Q99489) (the human DDO gene produces alternative transcripts encoding for three putative DASPO isoforms, constituted by 341 (the canonical form), 369, and 282 amino acids) [Rabattoni 2021]
Natural substrates and products in Homo sapiens: D-aspartate + H2O + O2 -> oxaloacetate + NH3 + H2O2 [Zaar 2002, Setoyama 1997, Katane 2010a, Katane 2010c, Katane 2015b, Sacchi 2017]; D-aspartate + H2O + O2 -> oxaloacetate + NH3 + H2O2 (this enzyme is proposed to have a role in the inactivation of the synaptically released D-aspartate) [Amery 1998]; N-methyl-D-aspartate + H2O + O2 -> oxaloacetate + methylamine + H2O2 [Katane 2010c]; D-Asp + H2O + O2 -> oxaloacetate + NH3 + H2O2 (high activity) [Katane 2015a]
Substrates and products in Homo sapiens: D-glutamate + H2O + O2 -> 2-oxoglutarate + NH3 + H2O2 [Zaar 2002, Setoyama 1997, Molla 2020]; N-methyl-D-aspartate + H2O + O2 -> oxaloacetate + CH3NH2 + H2O2 [Zaar 2002, Setoyama 1997, Molla 2020]; D-aspartate + H2O + O2 -> oxaloacetate + NH3 + H2O2 [Amery 1998, Molla 2020]; structure-function relationships of DDO, overview [Katane 2010a]; D-aspartate + H2O + O2 -> oxaloacetate + NH3 + H2O2 (in the first step of the reaction, which is the only enzymatic step of the whole reaction scheme, DDO catalyzes the dehydrogenation of a D-amino acid to generate the corresponding imino acid, coupled with the reduction of FAD. Subsequently, FAD reoxidizes spontaneously in the presence of O2, producing H2O2, while the imino acid nonenzymatically hydrolyzes to 2-oxo acid and NH3) [Katane 2010c]; D-Asn + H2O + O2 -> 2-oxosuccinamic acid + NH3 + H2O2 (low activity) [Katane 2015a]; D-Glu + H2O + O2 -> 2-oxoglutarate + H2O2 + NH3 (low activity) [Katane 2015a]; D-His + H2O + O2 -> 3-(1H-imidazol-4-yl)-2-oxopropanoic acid + NH3 + H2O2 (low activity) [Katane 2015a]; D-Pro + H2O + O2 -> 2-oxopentanoic acid + NH3 + H2O2 (low activity) [Katane 2015a]; the enzyme exhibits low activities towards D-Glu and N-methyl-D-Glu, D-Asn, D-Pro and D-His. There is no activity detected towards D-Gln, D-Ser, D-Thr, D-Tyr, D-Ala, D-Val, D-Leu, D-Ile, D-Phe, D-Met, D-Trp, D-cysteine, D-Lys, D-Arg, L-Asp, L-Glu, N-methyl-L-Glu, L-Asn, L-Gln, L-Ser, L-Thr, L-Tyr, L-Ala, L-Val, L-Leu, L-Ile, L-Pro, L-Phe, L-Met, L-Trp, L-cysteine, L-Lys, L-Arg, L-His, or Gly [Katane 2015a]; N-methyl-D-Asp + H2O + O2 -> oxaloacetate + methylamine + H2O2 (high activity) [Katane 2015a]; N-methyl-D-Glu + H2O + O2 -> 2-oxoglutarate + methylamine + H2O2 (low activity) [Katane 2015a]; N-methyl-L-Asp + H2O + O2 -> oxaloacetate + methylamine + H2O2 (low activity) [Katane 2015a]; D-asparagine + H2O + O2 -> 2-oxosuccinamic acid + H2O2 + NH3 [Molla 2020]; D-histidine + H2O + O2 -> 3-(1H-imidazol-4-yl)-2-oxopropanoic acid + NH3 + H2O2 [Molla 2020]; D-proline + H2O + O2 -> ? + H2O2 + NH3 [Molla 2020]
Cofactors in Homo sapiens: FAD [Zaar 2002, Amery 1998, Setoyama 1997, Katane 2010a, Katane 2015a]; FAD (one molecule of FAD is noncovalently bound to one molecule of DDO, the enzyme contains a FAD-binding consensus sequence Gly-X-Gly-X-X-Gly) [Katane 2010c]; FAD (the flavin ring is located at the interface between the two protein domains, with nearly all hydrogen-bond donors and acceptors of FAD interacting with protein atoms) [Molla 2020]
Metals and ions in Homo sapiens: not influenced by Na+, K+, Mg2+, Ca2+, Co2+, Mn2+, and Zn2+ [Katane 2015a]
Inhibitors (-) in Homo sapiens: (5R)-4-hydroxy-3,5-dimethyl-5-[(1E)-2-methyl-1,3-butadienyl]-2(5H)-thiophenone (i.e. thiolactomycin, active site-directed DDO inhibitor, competitive inhibition, competes with both the substrate and the coenzyme FAD; i.e. thiolactomycin, competitive inhibition, competes with both the substrate and the coenzyme FAD) [Katane 2010a]; malonate [Katane 2010a, Katane 2010c, Katane 2015a]; meso-tartrate [Katane 2010a, Katane 2010c, Katane 2015a]; thiolactomycin [Katane 2010c]; Aminooxyacetate (66.4% residual activity at 1 mM) [Katane 2015a]; Cu2+ (90.7% residual activity at 1 mM) [Katane 2015a]; Fe2+ (86.5% residual activity at 1 mM) [Katane 2015a]; L-Glu (89.3% residual activity at 1 mM) [Katane 2015a]; not inhibited by EDTA, ATP, ADP, AMP, cAMP, and L-Asp [Katane 2015a]; Ni2+ (93.3% residual activity at 1 mM) [Katane 2015a]; pyridoxal 5'-phosphate (93.5% residual activity at 0.2 mM) [Katane 2015a]; 1-hydroxy-1H-indole-2-carboxylic acid [Katane 2015b]; 2-amino-5-chlorobenzoic acid [Katane 2015b]; 2-amino-5-methylthiophene-3-carboxylic acid [Katane 2015b]; 2-aminopyridine-3-carboxylic acid [Katane 2015b]; 2-aminopyridine-4-carboxylic acid [Katane 2015b]; 2-hydroxy-6-methylpyridine-3-carboxylic acid [Katane 2015b]; 3-aminobenzoic acid [Katane 2015b]; 3-aminopyridine-2-carboxylic acid [Katane 2015b]; 3-aminopyridine-4-carboxylic acid [Katane 2015b]; 3-hydroxypyridine-2-carboxylic acid [Katane 2015b]; 4-aminopyridine-2-carboxylic acid [Katane 2015b]; 4-aminopyridine-3-carboxylic acid [Katane 2015b]; 4-carbamoylthiophene-2-carboxylic acid [Katane 2015b]; 5-(dimethylamino)pyridine-3-carboxylic acid [Katane 2015b]; 5-(methylamino)pyridine-3-carboxylic acid [Katane 2015b]; 5-(trifluoromethyl)pyridine-3-carboxylic acid [Katane 2015b]; 5-aminonicotinic acid [Katane 2015b]; 5-aminopyridine-2-carboxylic acid [Katane 2015b]; 5-bromopyridine-3-carboxylic acid [Katane 2015b]; 5-chloro-2-hydroxybenzoic acid [Katane 2015b]; 5-chloropyridine-3-carboxylic acid [Katane 2015b]; 5-fluoro-2-hydroxybenzoic acid [Katane 2015b]; 5-fluoropyridine-3-carboxylic acid [Katane 2015b]; 5-hydroxypyridine-3-carboxylic acid [Katane 2015b]; 5-methoxypyridine-3-carboxylic acid [Katane 2015b]; 5-methylpyridine-3-carboxylic acid [Katane 2015b]; 5-nitropyridine-3-carboxylic acid [Katane 2015b]; 5-phenylpyridine-3-carboxylic acid [Katane 2015b]; 5-sulfopyridine-3-carboxylic acid [Katane 2015b]; 6-aminopyridine-2-carboxylic acid [Katane 2015b]; 6-aminopyridine-3-carboxylic acid [Katane 2015b]
Inhibitors (-) in Homo sapiens: 7-hydroxy-4-hydro-1,2,4-triazolo[4,3-a]pyrimidine-6-carboxylic acid [Katane 2015b]; benzoic acid [Katane 2015b]; malonic acid [Katane 2015b]; pyridin-3-amine [Katane 2015b]; pyridine-3,5-dicarboxylic acid [Katane 2015b]; pyridine-3-carboxylic acid [Katane 2015b]; not inhibited by clozapine, chlorpromazine, haloperidol, bupropion, fluoxetine, and amitriptyline [Sacchi 2017]; olanzapine [Sacchi 2017]
Ki in Homo sapiens: 0.153 mM for malonate (at pH 8.3 and 37°C) [Katane 2015a]; 0.681 mM for meso-tartrate (at pH 8.3 and 37°C) [Katane 2015a]; 1.492 mM for Aminooxyacetate (at pH 8.3 and 37°C) [Katane 2015a]; 0.0038 mM for 5-aminonicotinic acid (at pH 8.3 and 37°C) [Katane 2015b]; 0.0151 mM for 7-hydroxy-4-hydro-1,2,4-triazolo[4,3-a]pyrimidine-6-carboxylic acid (at pH 8.3 and 37°C) [Katane 2015b]; 0.153 mM for malonic acid (at pH 8.3 and 37°C) [Katane 2015b]
IC50 in Homo sapiens: 0.0219 mM for 5-aminonicotinic acid (at pH 8.3 and 37°C) [Katane 2015b]; 0.1 mM for 4-aminopyridine-3-carboxylic acid (IC50 above 0.1 mM, at pH 8.3 and 37°C) [Katane 2015b]; 0.1 mM for 2-aminopyridine-4-carboxylic acid (IC50 above 0.1 mM, at pH 8.3 and 37°C) [Katane 2015b]; 0.1 mM for 6-aminopyridine-2-carboxylic acid (IC50 above 0.1 mM, at pH 8.3 and 37°C) [Katane 2015b]; 0.1 mM for 4-aminopyridine-2-carboxylic acid (IC50 above 0.1 mM, at pH 8.3 and 37°C) [Katane 2015b]; 1 mM for 1-hydroxy-1H-indole-2-carboxylic acid (IC50 above 1 mM, at pH 8.3 and 37°C) [Katane 2015b]; 1 mM for 3-aminopyridine-2-carboxylic acid (IC50 above 1 mM, at pH 8.3 and 37°C) [Katane 2015b]; 1 mM for 2-aminopyridine-3-carboxylic acid (IC50 above 1 mM, at pH 8.3 and 37°C) [Katane 2015b]; 1 mM for 5-(dimethylamino)pyridine-3-carboxylic acid (IC50 above 1 mM, at pH 8.3 and 37°C) [Katane 2015b]; 2.364 mM for 6-aminopyridine-3-carboxylic acid (at pH 8.3 and 37°C) [Katane 2015b]; 2.778 mM for pyridine-3-carboxylic acid (at pH 8.3 and 37°C) [Katane 2015b]; 3.351 mM for 5-hydroxypyridine-3-carboxylic acid (at pH 8.3 and 37°C) [Katane 2015b]; 3.541 mM for 5-(methylamino)pyridine-3-carboxylic acid (at pH 8.3 and 37°C) [Katane 2015b]; 5 mM for 4-carbamoylthiophene-2-carboxylic acid (IC50 above 5 mM, at pH 8.3 and 37°C) [Katane 2015b]; 5 mM for 3-aminopyridine-4-carboxylic acid (IC50 above 5 mM, at pH 8.3 and 37°C) [Katane 2015b]; 5 mM for 5-phenylpyridine-3-carboxylic acid (IC50 above 5 mM, at pH 8.3 and 37°C) [Katane 2015b]; 5.472 mM for 5-methylpyridine-3-carboxylic acid (at pH 8.3 and 37°C) [Katane 2015b]; 10 mM for 3-aminobenzoic acid (IC50 above 10 mM, at pH 8.3 and 37°C) [Katane 2015b]; 10 mM for pyridine-3,5-dicarboxylic acid (IC50 above 10 mM, at pH 8.3 and 37°C) [Katane 2015b]; 10 mM for 5-fluoro-2-hydroxybenzoic acid (IC50 above 10 mM, at pH 8.3 and 37°C) [Katane 2015b]; 10 mM for 3-hydroxypyridine-2-carboxylic acid (IC50 above 10 mM, at pH 8.3 and 37°C) [Katane 2015b]; 10 mM for 2-amino-5-chlorobenzoic acid (IC50 above 10 mM, at pH 8.3 and 37°C) [Katane 2015b]; 10 mM for 5-chloro-2-hydroxybenzoic acid (IC50 above 10 mM, at pH 8.3 and 37°C) [Katane 2015b]; 10 mM for 2-hydroxy-6-methylpyridine-3-carboxylic acid (IC50 above 10 mM, at pH 8.3 and 37°C) [Katane 2015b]; 10 mM for pyridin-3-amine (IC50 above 10 mM, at pH 8.3 and 37°C) [Katane 2015b]; 10 mM for 5-aminopyridine-2-carboxylic acid (IC50 above 10 mM, at pH 8.3 and 37°C) [Katane 2015b]; 10 mM for 5-methoxypyridine-3-carboxylic acid (IC50 above 10 mM, at pH 8.3 and 37°C) [Katane 2015b]
IC50 in Homo sapiens: 10 mM for 5-fluoropyridine-3-carboxylic acid (IC50 above 10 mM, at pH 8.3 and 37°C) [Katane 2015b]; 10 mM for 5-chloropyridine-3-carboxylic acid (IC50 above 10 mM, at pH 8.3 and 37°C) [Katane 2015b]; 10 mM for 5-bromopyridine-3-carboxylic acid (IC50 above 10 mM, at pH 8.3 and 37°C) [Katane 2015b]; 10 mM for 5-nitropyridine-3-carboxylic acid (IC50 above 10 mM, at pH 8.3 and 37°C) [Katane 2015b]; 10 mM for 5-(trifluoromethyl)pyridine-3-carboxylic acid (IC50 above 10 mM, at pH 8.3 and 37°C) [Katane 2015b]; 10 mM for 5-sulfopyridine-3-carboxylic acid (IC50 above 10 mM, at pH 8.3 and 37°C) [Katane 2015b]; 0.0231 mM for olanzapine (in the presence of 0.004 mM FAD, pH and temperature not specified in the publication) [Sacchi 2017]
KM in Homo sapiens: 2.7 mM for D-Aspartate [Setoyama 1997]; 6.8 mM for N-Methyl-D-aspartate [Setoyama 1997]; 2.1 mM for D-Asp (at pH 8.3 and 37°C) [Katane 2015a]; 0.34 mM for O2 (wild-type, pH 8.3, 25°C) [Molla 2020]; 1.05 mM for D-Aspartate (wild-type, pH 8.3, 25°C) [Molla 2020]; 2.76 mM for N-Methyl-D-aspartate (wild-type, pH 8.3, 25°C) [Molla 2020]; 31.5 mM for D-glutamate (wild-type, pH 8.3, 25°C) [Molla 2020]; 67 mM for D-asparagine (wild-type, pH 8.3, 25°C) [Molla 2020]; 96 mM for D-histidine (wild-type, pH 8.3, 25°C) [Molla 2020]; 339 mM for D-proline (wild-type, pH 8.3, 25°C) [Molla 2020]
kcat in Homo sapiens: 68.4 s-1 for D-Asp (at pH 8.3 and 37°C) [Katane 2015a]; 1.2 s-1 for D-proline (wild-type, pH 8.3, 25°C) [Molla 2020]; 1.2 s-1 for D-histidine (wild-type, pH 8.3, 25°C) [Molla 2020]; 8.3 s-1 for D-asparagine (wild-type, pH 8.3, 25°C) [Molla 2020]; 11.3 s-1 for D-glutamate (wild-type, pH 8.3, 25°C) [Molla 2020]; 73.6 s-1 for N-Methyl-D-aspartate (wild-type, pH 8.3, 25°C) [Molla 2020]; 81.3 s-1 for D-Aspartate (wild-type, pH 8.3, 25°C) [Molla 2020]
kcat/KM in Homo sapiens: 0.003 mM-1 s-1 for D-proline (wild-type, pH 8.3, 25°C) [Molla 2020]; 0.011 mM-1 s-1 for D-histidine (wild-type, pH 8.3, 25°C) [Molla 2020]; 0.12 mM-1 s-1 for D-asparagine (wild-type, pH 8.3, 25°C) [Molla 2020]; 0.36 mM-1 s-1 for D-glutamate (wild-type, pH 8.3, 25°C) [Molla 2020]; 26.7 mM-1 s-1 for N-Methyl-D-aspartate (wild-type, pH 8.3, 25°C) [Molla 2020]; 77.4 mM-1 s-1 for D-Aspartate (wild-type, pH 8.3, 25°C) [Molla 2020]
Specific activity in Homo sapiens: 0.12 µmol/min/mg (with D-Pro as substrate, at pH 8.3 and 37°C) [Katane 2015a]; 0.14 µmol/min/mg (with D-His as substrate, at pH 8.3 and 37°C) [Katane 2015a]; 0.47 µmol/min/mg (with N-methyl-L-Asp as substrate, at pH 8.3 and 37°C) [Katane 2015a]; 2.93 µmol/min/mg (with D-Asn as substrate, at pH 8.3 and 37°C) [Katane 2015a]; 3.17 µmol/min/mg (with N-methyl-D-Glu as substrate, at pH 8.3 and 37°C) [Katane 2015a]; 7.82 µmol/min/mg (with D-Glu as substrate, at pH 8.3 and 37°C) [Katane 2015a]; 87.5 µmol/min/mg (with D-Asp as substrate, at pH 8.3 and 37°C) [Katane 2015a]; 91.2 µmol/min/mg (with N-methyl-D-Asp as substrate, at pH 8.3 and 37°C) [Katane 2015a]
Function in Homo sapiens: physiological function (relevance of D-Asp and DDO to NMDA receptor-related disease, D-Asp protects against sensorimotor-gating deficits, which are observed in schizophrenic patients, overview. D-Asp is important in the development and neurogenesis of the brain) [Katane 2010c]; metabolism (the reductive half-reaction is reversible. The kinetic mechanism follows a ternary complex mechanism characterized by a very fast step of flavin reduction followed by a rate-limiting reoxidation step) [Molla 2020]
Localisation in Homo sapiens: peroxisome [Zaar 2002, Katane 2010c]; peroxisome (its C-terminus has a peroxisome targeting signal) [Amery 1998]
Source tissue in Homo sapiens: brain (mainly localized in neurons) [Zaar 2002]; brain (two forms encoded named DDO-1 and DDO-2, DDO-1 is characterized) [Setoyama 1997]; Hep-G2 cell [Katane 2010a]; cerebral cortex (relatively high enzyme expression just after birth, the content gradually decreases thereafter) [Katane 2010c]; follicular fluid [Katane 2010c]; gastric juice [Katane 2010c]; liver [Katane 2010c]; development-related patterns of D-Asp expression differ among various mammalian tissues, overview [Katane 2010c]; salivary gland [Katane 2010c]; spermatozoon [Katane 2010c]
Variants in Homo sapiens: R216Q (single nucleotiode polymorphism, reduces enzyme activity towards acidic D-amino acids, decreases the binding affinity for the coenzyme FAD and decreases the temperature stability. Cultured mammalian cells reveal elevated D-aspartate level in cultures of R216Q cells) [Katane 2017]; S308N (single nucleotiode polymorphism, reduces enzyme activity towards acidic D-amino acids, decreases the binding affinity for the coenzyme FAD and decreases the temperature stability. Cultured mammalian cells reveal elevated D-aspartate level in cultures of R216Q cells) [Katane 2017]; C141Y (variant produces crystals suitable for X-ray analysis) [Molla 2020]; C143G (variant produces crystals suitable for X-ray analysis) [Molla 2020]; H54A (variant shows a lower maximal activity and kinetic efficiency compared to the wild-type) [Molla 2020]; R237A (variant shows a lower maximal activity and kinetic efficiency compared to the wild-type) [Molla 2020]
Subunits in Homo sapiens: x * 37000-38000 [Katane 2010c]; monomer (1 * 38647, calculated from sequence) [Molla 2020]
Molecular weight in Homo sapiens: 37000 Da (recombinant protein, SDS-PAGE) [Setoyama 1997]; 39200 Da (gel filtration) [Molla 2020]
pH range in Homo sapiens: 6-12.5 (the activity increases gradually as the pH is increased from 6.0 to 8.3, remains approximately constant at pH 8.3 to 12.5, and decreases rapidly when the pH is greater than 12.5. No enzymatic activity is detected at very low and high pH levels (5.0 and 13.0), respectively) [Katane 2015a]
Temperature optimum in Homo sapiens: 45 °C [Katane 2015a]
pH stability in Homo sapiens: 7.5-12 (after 30 min incubation time, the enzyme is stable at pH 8.3 to 11.0 and retains 80% and 60% of its maximum activity at pH 7.5 and pH 12.0, respectively) [Katane 2015a]
Thermal stability in Homo sapiens: 30-60 °C (after 30 min of incubation, there is no loss of activity until the preincubation temperature reaches 45°C, and 9% of the maximum activity is lost at 50°C. The enzyme retains half of its maximum activity at 55°C, while almost all of the activity is lost at 60°C) [Katane 2015a]; 48.8 °C (melting temperature) [Molla 2020]; 52.5 °C (melting temperature, presence of FAD) [Molla 2020]
Crystal structure in Homo sapiens: structure of mutants C141Y and C143G, to 3.22 A resolution. The FAD-binding domain is comprised of residues 1-46, 143-192, 282-335 with the canonical dinucleotide binding fold observed in several flavoenzymes, and the substrate-binding domain (residues 47-142, 193-281) is characterized by a large, eight-stranded, mixed beta-sheet [Molla 2020]
Cloning in Homo sapiens: expressed in Escherichia coli [Amery 1998]; expressed in Escherichia coli BL21 [Setoyama 1997]; from brain, expressed in Escherichia coli [Katane 2010c]; expressed in Escherichia coli BL21(DE3) pLysS cells [Katane 2015a]; expressed in Escherichia coli L21(DE3)pLysS cells [Katane 2015b]; expression in Escherichia coli [Molla 2020]
Purification in Homo sapiens: recombinant [Setoyama 1997]; recombinant enzyme from Escherichia coli [Katane 2010c]; His GraviTrap column chromatography [Katane 2015a]
Application in Homo sapiens: molecular biology (This enzyme is proposed to have a role in the inactivation of the synaptically released D-aspartate. Its C-terminus has a peroxisome targeting signal.) [Amery 1998]; drug development (a DDO inhibitor that augments brain D-Asp levels can be a potent antipsychotic drug for the treatment of NMDA receptor-related disease) [Katane 2010c]; medicine (the additional N-terminal peptide present in the DASPO_369 splicing isoform only has been identified in hippocampus of Alzheimer's disease female patients, while peptides corresponding to the remaining part of the protein are present in samples from male and female healthy controls and Alzheimer's disease patients. Upon expression in U87 human glioblastoma cells, the DASPO_369 protein shows a lower expression compared with the canonical isoform. Both protein isoforms are active, localize to the peroxisomes, are very stable, and are primarily degraded through the ubiquitin-proteasome system) [Rabattoni 2021]
Names used in Homo sapiens: DDO [Amery 1998, Setoyama 1997, Katane 2010a, Katane 2010c, Katane 2015a, Katane 2015b, Sacchi 2017, Katane 2017]; DAO [Katane 2010a]; D-Asp oxidase [Katane 2015a]; DASPO [Katane 2015a, Katane 2015b, Molla 2020]
kcat/KM Value [1/(mM*s)] in Homo sapiens: 32.651 (at pH 8.3 and 37°C) [Katane 2015a]

Protein in Mus musculus: studied in [D'Aniello 1993a, Katane 2007b, Huang 2008, Katane 2010c, Topo 2010, Han 2015]; Ddo (Q0E9Q7) [Katane 2008, Katane 2015a, Florio 2017, Cristino 2015, Sacchi 2017, Katane 2018, Puggioni 2020]; male ICR mice [Katane 2010a]
Natural substrates and products in Mus musculus: D-aspartate + H2O + O2 -> oxaloacetate + NH3 + H2O2 [D'Aniello 1993a, Katane 2010a, Katane 2010c, Topo 2010, Florio 2017, Han 2015, Cristino 2015, Sacchi 2017]; N-methyl-D-aspartate + H2O + O2 -> oxaloacetate + methylamine + H2O2 [Katane 2010c]; D-Asp + H2O + O2 -> oxaloacetate + NH3 + H2O2 (high activity) [Katane 2015a]
Substrates and products in Mus musculus: D-asparagine + H2O + O2 -> ? (15% activity compared to D-aspartate) [Katane 2007b]; D-aspartate + H2O + O2 -> oxaloacetate + NH3 + H2O2 (100% activity) [Katane 2007b]; D-glutamate + H2O + O2 -> 2-oxoglutarate + NH3 + H2O2 (14% activity compared to D-aspartate) [Katane 2007b]; D-methionine + H2O + O2 -> 4-(methylsulfonyl)-2-oxobutanoic acid + NH3 + H2O2 (1.8% activity compared to D-aspartate) [Katane 2007b]; D-alanine,D-proline and L-asparagine are no substrates [Katane 2007b]; N-methyl-D-aspartate + H2O + O2 -> oxaloacetate + CH3NH2 + H2O2 (83% activity compared to D-aspartate) [Katane 2007b]; N-methyl-L-aspartate + H2O + O2 -> ? (4% activity compared to D-aspartate) [Katane 2007b]; D-aspartate + H2O + O2 -> oxaloacetate + NH3 + H2O2 [Katane 2008, Huang 2008, Topo 2010]; N-methyl-D-aspartate + H2O + O2 -> oxaloacetate + CH3NH2 + H2O2 [Katane 2008, Puggioni 2020]; structure-function relationships of DDO, overview [Katane 2010a]; D-aspartate + H2O + O2 -> oxaloacetate + NH3 + H2O2 (in the first step of the reaction, which is the only enzymatic step of the whole reaction scheme, DDO catalyzes the dehydrogenation of a D-amino acid to generate the corresponding imino acid, coupled with the reduction of FAD. Subsequently, FAD reoxidizes spontaneously in the presence of O2, producing H2O2, while the imino acid nonenzymatically hydrolyzes to 2-oxo acid and NH3) [Katane 2010c]; Arg216, Tyr223, Arg237, Arg278, and Ser308 residues of DDO are presumed to be important in catalytic activity and substrate binding, overview [Katane 2010c]; D-Asn + H2O + O2 -> 2-oxosuccinamic acid + NH3 + H2O2 (low activity) [Katane 2015a]; D-Glu + H2O + O2 -> 2-oxoglutarate + H2O2 + NH3 (low activity) [Katane 2015a]; D-His + H2O + O2 -> 3-(1H-imidazol-4-yl)-2-oxopropanoic acid + NH3 + H2O2 (low activity) [Katane 2015a]; D-Pro + H2O + O2 -> 2-oxopentanoic acid + NH3 + H2O2 (low activity) [Katane 2015a]; the enzyme exhibits no activity towards D-Gln, D-Ser, D-Thr, D-Ala, D-Val, D-Leu, D-Phe, D-Met, D-Trp, D-cysteine, D-Lys, D-Arg, L-Asp, L-Glu, L-Asn, L-Gln, L-Ser, L-Thr, L-Ala, L-Val, L-Leu, L-Phe, L-Met, L-Trp, L-cysteine, L-Lys, L-Arg, or L-His [Katane 2015a]; N-methyl-D-Asp + H2O + O2 -> oxaloacetate + methylamine + H2O2 (high activity) [Katane 2015a]; N-methyl-D-Glu + H2O + O2 -> 2-oxoglutarate + methylamine + H2O2 (low activity) [Katane 2015a]; N-methyl-L-Asp + H2O + O2 -> oxaloacetate + methylamine + H2O2 (low activity) [Katane 2015a]; D-aspartate + H2O + O2 -> oxaloacetate + H2O2 + NH3 [Katane 2018, Puggioni 2020]
Substrates and products in Mus musculus: D-glutamate + H2O + O2 -> 2-oxoglutarate + NH3 + H2O2 [Katane 2018, Puggioni 2020]; D-asparagine + H2O + O2 -> 2-oxosuccinamic acid + H2O2 + NH3 [Puggioni 2020]; D-histidine + H2O + O2 -> 3-(1H-imidazol-4-yl)-2-oxopropanoic acid + NH3 + H2O2 [Puggioni 2020]; D-proline + H2O + O2 -> ? + NH3 + H2O2 [Puggioni 2020]
Cofactors in Mus musculus: FAD [D'Aniello 1993a, Katane 2010a, Topo 2010, Katane 2015a, Katane 2018]; FAD (dependent) [Katane 2007b]; FMN (10% activity when FAD is replaced with FMN) [Katane 2007b]; FAD (one molecule of FAD is noncovalently bound to one molecule of DDO, the enzyme contains a FAD-binding consensus sequence Gly-X-Gly-X-X-Gly) [Katane 2010c]; FAD (protein shows a classical absorbance spectrum of a FAD-containing protein, with absorbance maxima at 449, 361 and 273 nm, and a 273 nm/449 nm absorbance ratio of 10.4) [Puggioni 2020]
Inhibitors (-) in Mus musculus: malate (52% inhibition at 50 mM) [Katane 2007b]; meso-tartrate (52% inhibition 50 mM) [Katane 2007b]; benzoate has no inhibitory effect [Katane 2007b]; (5R)-4-hydroxy-3,5-dimethyl-5-[(1E)-2-methyl-1,3-butadienyl]-2(5H)-thiophenone (i.e. thiolactomycin, active site-directed DDO inhibitor involving binding via Arg237, mixed type of inhibition, competes with both the substrate and the coenzyme FAD, structural models of mouse DDO/TLM complexes; i.e. thiolactomycin, competitive inhibition, competes with both the substrate and the coenzyme FAD) [Katane 2010a]; malonate (competitive inhibition) [Katane 2010a]; meso-tartrate (competitive inhibition) [Katane 2010a]; malonate [Katane 2010c, Katane 2015a]; meso-tartrate [Katane 2010c, Katane 2015a]; thiolactomycin [Katane 2010c]; Aminooxyacetate [Katane 2015a]; not inhibited by clozapine, chlorpromazine, haloperidol, bupropion, fluoxetine, and amitriptyline [Sacchi 2017]; olanzapine [Sacchi 2017]; 5-aminonicotinic acid (directly binds to the active site) [Katane 2018]; 5-aminonicotinic acid (Kd value 5.7 microM) [Puggioni 2020]; pyrido[2,3-b]pyrazine-2,3(1H,4H)-dione (Kd value 19.8 microM) [Puggioni 2020]
Ki in Mus musculus: inhibition kinetics [Katane 2010a]; 0.66 mM for (5R)-4-hydroxy-3,5-dimethyl-5-[(1E)-2-methyl-1,3-butadienyl]-2(5H)-thiophenone (pH 8.3, 37°C) [Katane 2010a]; 1.59 mM for malonate (pH 8.3, 37°C) [Katane 2010a]; 1.94 mM for meso-tartrate (pH 8.3, 37°C) [Katane 2010a]; 1.22 mM for malonate (at pH 8.3 and 37°C) [Katane 2015a]; 1.915 mM for Aminooxyacetate (at pH 8.3 and 37°C) [Katane 2015a]; 2.089 mM for meso-tartrate (at pH 8.3 and 37°C) [Katane 2015a]
IC50 in Mus musculus: 1.86 mM for (5R)-4-hydroxy-3,5-dimethyl-5-[(1E)-2-methyl-1,3-butadienyl]-2(5H)-thiophenone (pH 8.3, 37°C) [Katane 2010a]; 5.3 mM for malonate (pH 8.3, 37°C) [Katane 2010a]; 8.71 mM for meso-tartrate (pH 8.3, 37°C) [Katane 2010a]; 0.0014 mM for olanzapine (in the presence of 0.004 mM FAD, pH and temperature not specified in the publication) [Sacchi 2017]
KM in Mus musculus: 1.2 mM for D-Aspartate (mutant enzyme S308G fused N-terminally with glutathione S-transferase, at 37°C in 40 mM sodium diphosphate buffer (pH 8.3)) [Katane 2008]; 1.78 mM for D-Aspartate (mutant enzyme S308A fused N-terminally with glutathione S-transferase, at 37°C in 40 mM sodium diphosphate buffer (pH 8.3)) [Katane 2008]; 1.95 mM for N-Methyl-D-aspartate (mutant enzyme S308G fused N-terminally with glutathione S-transferase, at 37°C in 40 mM sodium diphosphate buffer (pH 8.3)) [Katane 2008]; 2.37 mM for D-Aspartate (His-tagged mutant enzyme S308G, at 37°C in 40 mM sodium diphosphate buffer (pH 8.3)) [Katane 2008]; 2.67 mM for N-Methyl-D-aspartate (His-tagged mutant enzyme S308G, at 37°C in 40 mM sodium diphosphate buffer (pH 8.3)) [Katane 2008]; 4.23 mM for N-Methyl-D-aspartate (mutant enzyme S308A fused N-terminally with glutathione S-transferase, at 37°C in 40 mM sodium diphosphate buffer (pH 8.3)) [Katane 2008]; 4.87 mM for D-Aspartate (wild type enzyme fused N-terminally with glutathione S-transferase, at 37°C in 40 mM sodium diphosphate buffer (pH 8.3)) [Katane 2008]; 6.59 mM for N-Methyl-D-aspartate (wild type enzyme fused N-terminally with glutathione S-transferase, at 37°C in 40 mM sodium diphosphate buffer (pH 8.3)) [Katane 2008]; 7.3 mM for D-Aspartate (His-tagged wild type enzyme, at 37°C in 40 mM sodium diphosphate buffer (pH 8.3)) [Katane 2008]; 7.63 mM for D-Aspartate (mutant enzyme S308Y, at 37°C in 40 mM sodium diphosphate buffer (pH 8.3)) [Katane 2008]; 7.81 mM for N-Methyl-D-aspartate (mutant enzyme S308Y fused N-terminally with glutathione S-transferase, at 37°C in 40 mM sodium diphosphate buffer (pH 8.3)) [Katane 2008]; 8.02 mM for N-Methyl-D-aspartate (His-tagged wild type enzyme, at 37°C in 40 mM sodium diphosphate buffer (pH 8.3)) [Katane 2008]; 7.37 mM for D-Asp (at pH 8.3 and 37°C) [Katane 2015a]; 2.1 mM for D-Aspartate (pH 8.3, 25°C) [Puggioni 2020]; 4.2 mM for N-Methyl-D-aspartate (pH 8.3, 25°C) [Puggioni 2020]; 8.8 mM for D-histidine (pH 8.3, 25°C) [Puggioni 2020]; 68.4 mM for D-glutamate (pH 8.3, 25°C) [Puggioni 2020]; 101.4 mM for D-asparagine (pH 8.3, 25°C) [Puggioni 2020]; 169 mM for D-proline (pH 8.3, 25°C) [Puggioni 2020]
kcat in Mus musculus: 9.83 s-1 for D-Asp (at pH 8.3 and 37°C) [Katane 2015a]; 0.71 s-1 for D-histidine (pH 8.3, 25°C) [Puggioni 2020]; 5.5 s-1 for D-proline (pH 8.3, 25°C) [Puggioni 2020]; 11.4 s-1 for D-asparagine (pH 8.3, 25°C) [Puggioni 2020]; 16.8 s-1 for D-glutamate (pH 8.3, 25°C) [Puggioni 2020]; 58.4 s-1 for D-Aspartate (pH 8.3, 25°C) [Puggioni 2020]; 112.1 s-1 for N-Methyl-D-aspartate (pH 8.3, 25°C) [Puggioni 2020]
kcat/KM in Mus musculus: 0.03 mM-1 s-1 for D-proline (pH 8.3, 25°C) [Puggioni 2020]; 0.08 mM-1 s-1 for D-histidine (pH 8.3, 25°C) [Puggioni 2020]; 0.11 mM-1 s-1 for D-asparagine (pH 8.3, 25°C) [Puggioni 2020]; 0.25 mM-1 s-1 for D-glutamate (pH 8.3, 25°C) [Puggioni 2020]; 26.7 mM-1 s-1 for N-Methyl-D-aspartate (pH 8.3, 25°C) [Puggioni 2020]; 27.8 mM-1 s-1 for D-Aspartate (pH 8.3, 25°C) [Puggioni 2020]
Specific activity in Mus musculus: 0.1 µmol/min/mg (wild type enzyme, at 37°C in 40 mM sodium diphosphate buffer (pH 8.3) with D-glutamate as substrate) [Katane 2008]; 0.11 µmol/min/mg (mutant enzyme S308Y, at 37°C in 40 mM sodium diphosphate buffer (pH 8.3) with D-glutamate as substrate) [Katane 2008]; 0.24 µmol/min/mg (mutant enzyme S308A, at 37°C in 40 mM sodium diphosphate buffer (pH 8.3) with D-glutamate as substrate) [Katane 2008]; 0.55 µmol/min/mg (mutant enzyme S308G, at 37°C in 40 mM sodium diphosphate buffer (pH 8.3) with D-glutamate as substrate) [Katane 2008]; 2.37 µmol/min/mg (mutant enzyme S308Y, at 37°C in 40 mM sodium diphosphate buffer (pH 8.3) with D-aspartate as substrate) [Katane 2008]; 2.54 µmol/min/mg (mutant enzyme S308Y, at 37°C in 40 mM sodium diphosphate buffer (pH 8.3) with N-methyl-D-aspartate as substrate) [Katane 2008]; 4.31 µmol/min/mg (wild type enzyme, at 37°C in 40 mM sodium diphosphate buffer (pH 8.3) with D-aspartate as substrate) [Katane 2008]; 4.32 µmol/min/mg (wild type enzyme, at 37°C in 40 mM sodium diphosphate buffer (pH 8.3) with N-methyl-D-aspartate as substrate) [Katane 2008]; 5.55 µmol/min/mg (mutant enzyme S308A, at 37°C in 40 mM sodium diphosphate buffer (pH 8.3) with D-aspartate as substrate) [Katane 2008]; 5.92 µmol/min/mg (mutant enzyme S308A, at 37°C in 40 mM sodium diphosphate buffer (pH 8.3) with N-methyl-D-aspartate as substrate) [Katane 2008]; 9.24 µmol/min/mg (mutant enzyme S308G, at 37°C in 40 mM sodium diphosphate buffer (pH 8.3) with D-aspartate as substrate) [Katane 2008]; 13.1 µmol/min/mg (mutant enzyme S308G, at 37°C in 40 mM sodium diphosphate buffer (pH 8.3) with N-methyl-D-aspartate as substrate) [Katane 2008]; 0.16 µmol/min/mg (with D-Asn as substrate, at pH 8.3 and 37°C) [Katane 2015a]; 0.46 µmol/min/mg (with D-Glu as substrate, at pH 8.3 and 37°C) [Katane 2015a]; 12.2 µmol/min/mg (with D-Asp as substrate, at pH 8.3 and 37°C) [Katane 2015a]; 13.1 µmol/min/mg (with N-methyl-D-Asp as substrate, at pH 8.3 and 37°C) [Katane 2015a]; 0.53 µmol/min/mg (substrate D-glutamate, pH 8.3, 37°C) [Katane 2018]; 11.7 µmol/min/mg (substrate D-aspartate, pH 8.3, 37°C) [Katane 2018]
Function in Mus musculus: physiological function (relevance of D-Asp and DDO to NMDA receptor-related disease, overview. Phenotype of DDO-deficient mice, DDO-deficient mice display significant deficits in prepulse inhibition, and exhibit reduced immobility time in the Porsolt forced-swim test, a model of depression, suggesting that the genetic ablation of DDO has a specific antidepressant action, overview) [Katane 2010c]; metabolism H2O2 is essential for the iodination of the tyrosyl residues to produce mono- and diiodotyrosine that are the precursors for the synthesis of thyroid hormones T3 and T4. interaction of endogenous D-Asp, D-AspO, and D-aspartate racemase in thyroid gland constitutes an additional biochemical pathway for the production of H2O2 and consequently for the synthesis of thyroid hormones, overview [Topo 2010]; physiological function (the enzyme plays a role in the modulation of glutamatergic system homeostasis in the mammalian brain) [Cristino 2015]
Localisation in Mus musculus: peroxisome [Katane 2010c]

References:
[Zaar 2002] Zaar, K.; Kost, H.P.; Schad, A.; Volkl, A.; Baumgart, E.; Fahimi, H.D. Cellular and subcellular distribution of D-aspartate oxidase in human and rat brain (2002), J. Comp. Neurol., 450, 272-282.
[Amery 1998] Amery, L.; Brees, C.; Baes, M.; Setoyama, C.; Miura, R.; Mannaerts, G.P.; Van Veldhoven, P.P. C-terminal tripeptide Ser-Asn-Leu (SNL) of human D-aspartate oxidase is a functional peroxisome-targeting signal (1998), Biochem. J., 336, 367-371.
[Setoyama 1997] Setoyama, C.; Miura, R. Structural and functional characterization of the human brain D-aspartate oxidase (1997), J. Biochem., 121, 798-803.
[D'Aniello 1993a] D'Aniello, A.; D'Onofrio, G.; Pischetola, M.; D'Aniello, G.; Vetere, A.; Petrucelli, L.; Fisher, G.H. Biological role of D-amino acid oxidase and D-aspartate oxidase. Effects of D-amino acids (1993), J. Biol. Chem., 268, 26941-26949.
[Katane 2007b] Katane, M.; Furuchi, T.; Sekine, M.; Homma, H. Molecular cloning of a cDNA encoding mouse D-aspartate oxidase and functional characterization of its recombinant proteins by site-directed mutagenesis (2007), Amino Acids, 32, 69-78.
[Katane 2008] Katane, M.; Hanai, T.; Furuchi, T.; Sekine, M.; Homma, H. Hyperactive mutants of mouse D-aspartate oxidase: mutagenesis of the active site residue serine 308 (2008), Amino Acids, 35, 75-82.
[Huang 2008] Huang, A.S.; Lee, D.A.; Blackshaw, S. D-Aspartate and D-aspartate oxidase show selective and developmentally dynamic localization in mouse retina (2008), Exp. Eye Res., 86, 704-709.
[Katane 2010a] Katane, M.; Saitoh, Y.; Hanai, T.; Sekine, M.; Furuchi, T.; Koyama, N.; Nakagome, I.; Tomoda, H.; Hirono, S.; Homma, H. Thiolactomycin inhibits D-aspartate oxidase: a novel approach to probing the active site environment (2010), Biochimie, 92, 1371-1378.
[Katane 2010c] Katane, M.; Homma, H. D-aspartate oxidase: The sole catabolic enzyme acting on free D-aspartate in mammals (2010), Chem. Biodivers., 7, 1435-1449.
[Topo 2010] Topo, E.; Fisher, G.; Sorricelli, A.; Errico, F.; Usiello, A.; DAniello, A. Thyroid hormones and D-aspartic acid, D-aspartate oxidase, D-aspartate racemase, H2O2, and ROS in rats and mice (2010), Chem. Biodivers., 7, 1467-1478.
[Katane 2015a] Katane, M.; Kawata, T.; Nakayama, K.; Saitoh, Y.; Kaneko, Y.; Matsuda, S.; Saitoh, Y.; Miyamoto, T.; Sekine, M.; Homma, H. Characterization of the enzymatic and structural properties of human D-aspartate oxidase and comparison with those of the rat and mouse enzymes (2015), Biol. Pharm. Bull., 38, 298-305 .
[Florio 2017] Florio, E.; Keller, S.; Coretti, L.; Affinito, O.; Scala, G.; Errico, F.; Fico, A.; Boscia, F.; Sisalli, M.J.; Reccia, M.G.; Miele, G.; Monticelli, A.; Scorziello, A.; Lembo, F.; Colucci-DAmato, L.; Minchiotti, G.; Avvedimento, V.E.; Usiello, A.; Cocozza, S.; Chiariotti, L. Tracking the evolution of epialleles during neural differentiation and brain development D-Aspartate oxidase as a model gene (2017), Epigenetics, 12, 41-54 .
[Katane 2015b] Katane, M.; Yamada, S.; Kawaguchi, G.; Chinen, M.; Matsumura, M.; Ando, T.; Doi, I.; Nakayama, K.; Kaneko, Y.; Matsuda, S.; Saitoh, Y.; Miyamoto, T.; Sekine, M.; Yamaotsu, N.; Hirono, S.; Homma, H. Identification of novel D-aspartate oxidase inhibitors by in silico screening and their functional and structural characterization in vitro (2015), J. Med. Chem., 58, 7328-7340 .
[Han 2015] Han, H.; Miyoshi, Y.; Koga, R.; Mita, M.; Konno, R.; Hamase, K. Changes in D-aspartic acid and D-glutamic acid levels in the tissues and physiological fluids of mice with various D-aspartate oxidase activities (2015), J. Pharm. Biomed. Anal., 116, 47-52 .
[Cristino 2015] Cristino, L.; Luongo, L.; Squillace, M.; Paolone, G.; Mango, D.; Piccinin, S.; Zianni, E.; Imperatore, R.; Iannotta, M.; Longo, F.; Errico, F.; Vescovi, A.L.; Morari, M.; Maione, S.; Gardoni, F.; Nistico, R.; Usiello, A. D-aspartate oxidase influences glutamatergic system homeostasis in mammalian brain (2015), Neurobiol. Aging, 36, 1890-1902 .
[Sacchi 2017] Sacchi, S.; Novellis, V.; Paolone, G.; Nuzzo, T.; Iannotta, M.; Belardo, C.; Squillace, M.; Bolognesi, P.; Rosini, E.; Motta, Z.; Frassineti, M.; Bertolino, A.; Pollegioni, L.; Morari, M.; Maione, S.; Errico, F.; Usiello, A. Olanzapine, but not clozapine, increases glutamate release in the prefrontal cortex of freely moving mice by inhibiting D-aspartate oxidase activity (2017), Sci. Rep., 7, 46288 .
[Katane 2017] Katane, M.; Kanazawa, R.; Kobayashi, R.; Oishi, M.; Nakayama, K.; Saitoh, Y.; Miyamoto, T.; Sekine, M.; Homma, H. Structure-function relationships in human D-aspartate oxidase characterisation of variants corresponding to known single nucleotide polymorphisms (2017), Biochim. Biophys. Acta, 1865, 1129-1140 .
[Katane 2018] Katane, M.; Kuwabara, H.; Nakayama, K.; Saitoh, Y.; Miyamoto, T.; Sekine, M.; Homma, H. Rat D-aspartate oxidase is more similar to the human enzyme than the mouse enzyme (2018), Biochim. Biophys. Acta, 1866, 806-812 .
[Puggioni 2020] Puggioni, V.; Savinelli, A.; Miceli, M.; Molla, G.; Pollegioni, L.; Sacchi, S. Biochemical characterization of mouse D-aspartate oxidase (2020), Biochim. Biophys. Acta, 1868, 140472 .
[Molla 2020] Molla, G.; Chaves-Sanjuan, A.; Savinelli, A.; Nardini, M.; Pollegioni, L. Structure and kinetic properties of human D-aspartate oxidase, the enzyme-controlling D-aspartate levels in brain (2020), FASEB J., 34, 1182-1197 .
[Rabattoni 2021] Rabattoni, V.; Pollegioni, L.; Tedeschi, G.; Maffioli, E.; Sacchi, S. Cellular studies of the two main isoforms of human D-aspartate oxidase (2021), FEBS J., 288, 4939-4954 .